D-alanine degradation in Burkholderia cenocepacia (strain ATCC BAA-245 / DSM 16553 / LMG 16656 / NCTC 13227 / J2315 / CF5610) (Burkholderia cepacia (strain J2315))

Class: Amino-acid degradation

Sub-pathway: NH(3) and pyruvate from D-alanine
Step 1 of 1: D-amino acid dehydrogenase, gene dadA (BceJ2315_28690), UniProt B4EAP1, EC 1.4.99.-
  a D-alpha-amino acid + A + H2O = a 2-oxocarboxylate + AH2 + NH4(+) [RHEA:18125]
  Cofactors: FAD
